Nasopharyngeal Carcinoma: The Role of the EGFR in Epstein–Barr Virus Infection
Nasopharyngeal Carcinoma: The Role of the EGFR in Epstein–Barr Virus Infection. Xintong Peng, et al. Pathogens. 2021 Sep;10(9):1113. PMC8470510, F1

EGFR signalling pathways. The binding of ligands in the extracellular domain of EGFR induces the formation of dimers and then phosphorylate tyrosine residues in the intracellular domain, leading to activated downstream signal transduction. EGFR intracellular signalling cascades include: (1) PKC pathway, (2) JAK/STAT pathway, (3) PI3K/Akt/mTOR pathway, (4) Ras/Raf/MEK/MAPK/ERK pathway. Subsequent EGFR downstream pathways affect gene transcription, proliferation, protein synthesis, invasion, metastasis, and angiogenesis. EGFR, epidermal growth factor receptor; PKC, protein kinase C; JAK, Janus kinase; STAT, signal transduction and transcriptional activator protein; PI3K, phosphoinositide-3 kinase; Akt, v-akt murine thymoma viral oncogene homolog 1; mTOR, mammalian target of rapamycin; Ras, retroviral associated DNA sequence; Raf, v-Raf 1 murine leukemia viral oncogene homologue 1; MAPK, mitogen-activated protein kinase; ERK, extracellular signal-regulated kinase.
